KEGG pathway: Biosynthesis of secondary metabolites (part 3 of 8)

1725 reactions in ModelSEED biochemistry, ordered through shared intermediates.

441. rxn01466 | Geranyl-diphosphate:isopentenyl-diphosphate geranyltrans-transferase | Isopentenyldiphosphate + Geranyldiphosphate => PPi + Farnesyldiphosphate | EC 2.5.1.10
442. rxn01467 | geranyl-diphosphate diphosphate-lyase [cyclizing, (-)-endo-fenchol-forming] | H2O + Geranyldiphosphate <=> PPi + Fenchyl alcohol | EC 4.2.3.10
443. rxn01468 | Geranyl-diphosphate diphosphate-lyase (cyclizing, sabinene-hydrate-forming) | H2O + Geranyldiphosphate => PPi + Sabinene hydrate | EC 4.2.3.11
444. rxn01469 | (+)-Bornyl-diphosphate lyase (decyclizing) | Geranyldiphosphate => (+)-Bornyl-diphosphate | EC 5.5.1.22, 5.5.1.8
445. rxn01471 | geranyldiphosphate diphosphate-lyase (myrcene-forming) | Geranyldiphosphate => PPi + Myrcene | EC 4.2.3.15
446. rxn01473 | geranyl-diphosphate diphosphate-lyase [cyclizing; (4S)-limonene-forming] | Geranyldiphosphate => PPi + Limonene | EC 4.2.3.16
447. rxn01476 | 6-Phospho-D-glucono-1,5-lactone lactonohydrolase | H2O + 6-phospho-D-glucono-1-5-lactone => H+ + 6-Phospho-D-gluconate | EC 3.1.1.31; dG'0 -5.3 +/- 0.4 kcal/mol (eQuilibrator)
448. rxn01483 | acetyl-CoA:D-glucosamine-6-phosphate N-acetyltransferase | Acetyl-CoA + D-Glucosamine phosphate <=> CoA + H+ + N-Acetyl-D-glucosamine 6-phosphate | EC 2.3.1.4
449. rxn01484 | N-Acetyl-D-glucosamine-6-phosphate amidohydrolase | H2O + N-Acetyl-D-glucosamine 6-phosphate <=> Acetate + D-Glucosamine phosphate | EC 3.5.1.25
450. rxn01486 | trans,trans-Farnesyl-diphosphate:isopentenyl-diphosphate farnesyltranstransferase | Isopentenyldiphosphate + Farnesyldiphosphate => PPi + Geranylgeranyl diphosphate | EC 2.5.1.29
451. rxn01487 | geranylgeranyl reductase | 3 NADPH + 3 H+ + Geranylgeranyl diphosphate => 3 NADP + Phytyl diphosphate | EC 1.3.1.83
452. rxn01488 | Geranylgeranyl-diphosphate diphosphate-lyase (cyclizing) | Geranylgeranyl diphosphate => PPi + Casbene | EC 4.2.3.8
453. rxn01489 | Geranylgeranyl-diphosphate:geranylgeranyl-diphosphate geranylgeranyltransferase | 2 Geranylgeranyl diphosphate => PPi + Prephytoene diphosphate | EC 2.5.1.32, 2.5.1.99
454. rxn01490 | ent-Copalyl-diphosphate lyase | Geranylgeranyl diphosphate => Copalyl diphosphate | EC 5.5.1.13
455. rxn01499 | 3,4-Dihydroxy-L-phenylalanine carboxy-lyase | H+ + L-Dopa => CO2 + Dopamine | EC 4.1.1.25, 4.1.1.28
456. rxn01505 | N-Acetyl-D-glucosamine 1-phosphate 1,6-phosphomutase | N-Acetyl-D-glucosamine 6-phosphate <=> N-Acetyl-D-glucosamine1-phosphate | EC 5.4.2.3; dG'0 1.1 +/- 0.0 kcal/mol (openTECR)
457. rxn01544 | XMP:pyrophosphate phosphoribosyltransferase | PPi + XMP <=> PRPP + XAN | EC 2.4.2.22, 2.4.2.8; dG'0 6.4 +/- 0.6 kcal/mol (eQuilibrator)
458. rxn01557 | UDPglucose:flavonol 3-O-D-glucosyltransferase | UDP-glucose + Quercetin => UDP + 2 H+ + Isotrifoliin | EC 2.4.1.91
459. rxn01559 | dihydroflavonol,2-oxoglutarate:oxygen oxidoreductase | O2 + 2-Oxoglutarate + Taxifolin => H2O + CO2 + Succinate + Quercetin | EC 1.14.11.23
460. rxn01570 | Coniferyl aldehyde:NADP+ oxidoreductase (CoA-feruloylating) | NADP + CoA + Ferulaldehyde <=> NADPH + H+ + Feruloyl-CoA | EC 1.2.1.44; dG'0 0.0 +/- 0.5 kcal/mol (eQuilibrator)
461. rxn01571 | Ferulate:CoA ligase (AMP-forming) | ATP + CoA + Ferulate <=> PPi + AMP + Feruloyl-CoA | EC 6.2.1.12, 6.2.1.34; dG'0 -2.8 +/- 0.4 kcal/mol (eQuilibrator)
462. rxn01575 | L-Isoleucine:2-oxoglutarate aminotransferase | 2-Oxoglutarate + L-Isoleucine <=> L-Glutamate + 3MOP | EC 2.6.1.42
463. rxn01589 | sinapoyl aldehyde:NADP+ oxidoreductase (CoA-sinapoylating) | NADPH + H+ + Sinapoyl-CoA <=> NADP + CoA + Sinapaldehyde | EC 1.2.1.44; dG'0 1.6 +/- 0.4 kcal/mol (eQuilibrator)
464. rxn01590 | Sinapate:CoA ligase (AMP-forming) | ATP + CoA + Sinapate <=> PPi + AMP + Sinapoyl-CoA | EC 6.2.1.12; dG'0 -2.9 +/- 0.6 kcal/mol (eQuilibrator)
465. rxn01611 | trans-cinnamate,NADPH:oxygen oxidoreductase (4-hydroxylating) | NADPH + O2 + H+ + (E)-Cinnamate => H2O + NADP + 4-Coumarate | EC 1.14.13.11
466. rxn01612 | trans-Cinnamate,NADPH:oxygen oxidoreductase (2-hydroxylating) | NADPH + O2 + H+ + (E)-Cinnamate => H2O + NADP + trans-2-Hydroxycinnamate | EC 1.14.13.14
467. rxn01613 | trans-Cinnamate:CoA ligase (AMP-forming) | ATP + CoA + (E)-Cinnamate <=> PPi + AMP + Cinnamoyl-CoA | EC 6.2.1.-, 6.2.1.12
468. rxn01637 | N2-Acetyl-L-ornithine:2-oxoglutarate aminotransferase | 2-Oxoglutarate + N-Acetylornithine <=> L-Glutamate + 2-Acetamido-5-oxopentanoate | EC 2.6.1.11
469. rxn01643 | L-Aspartate-4-semialdehyde:NADP+ oxidoreductase (phosphorylating) | NADP + Phosphate + L-Aspartate4-semialdehyde <=> NADPH + H+ + 4-Phospho-L-aspartate | EC 1.2.1.11; dG'0 -2.1 +/- 1.0 kcal/mol (openTECR)
470. rxn01649 | Xanthosine:orthophosphate ribosyltransferase | Phosphate + Xanthosine <=> XAN + Ribose 1-phosphate | EC 2.4.2.-, 2.4.2.1; dG'0 2.6 +/- 0.0 kcal/mol (openTECR)
471. rxn01658 | trans,trans-Farnesyl-diphosphate farnesyltransferase (bicyclizing) | Farnesyldiphosphate => PPi + Aristolochene | EC 4.2.3.9
472. rxn01661 | 2-trans,6-trans-Farnesyl-diphosphate diphosphate-lyase (cyclizing, (+)-delta-cadinene-forming) | Farnesyldiphosphate => PPi + (+)-delta-Cadinene | EC 4.2.3.13
473. rxn01675 | dTTP:alpha-D-glucose-1-phosphate thymidylyltransferase | H+ + Glucose-1-phosphate + TTP <=> PPi + dTDPglucose | EC 2.7.7.24; dG'0 0.2 +/- 0.0 kcal/mol (openTECR)
474. rxn01682 | (1S,2R)-1-C-(indol-3-yl)glycerol 3-phosphate D-glyceraldehyde-3-phosphate-lyase | Indoleglycerol phosphate <=> Glyceraldehyde3-phosphate + indol | EC 4.1.2.8, 4.2.1.20; dG'0 4.6 +/- 0.0 kcal/mol (openTECR)
475. rxn01707 | ecdysone:oxygen 3-oxidoreductase | O2 + Ecdysone => H2O2 + 3-Dehydroecdysone | EC 1.1.3.16
476. rxn01712 | S-Adenosyl-L-methionine:3,4-dihydroxy-trans-cinnamate 3-O-methyltransferase | S-Adenosyl-L-methionine + 5-Hydroxyferulate <=> S-Adenosyl-homocysteine + H+ + Sinapate | EC 2.1.1.68
477. rxn01716 | Monophenol,L-dopa:oxygen oxidoreductase | NADH + O2 + H+ + Tyramine => H2O + NAD + Dopamine | EC 1.14.13.-, 1.14.18.1
478. rxn01739 | ATP:shikimate 3-phosphotransferase | ATP + Shikimate <=> ADP + H+ + 3-phosphoshikimate | EC 2.7.1.71; dG'0 -7.7 +/- 0.7 kcal/mol (eQuilibrator)
479. rxn01740 | Shikimate:NADP+ 3-oxidoreductase | NADP + Shikimate <=> NADPH + H+ + 3-Dehydroshikimate | EC 1.1.1.25, 1.1.1.282; dG'0 1.4 +/- 0.5 kcal/mol (openTECR)
480. rxn01742 | Shikimate:pyrroloquinoline-quinone 3-oxidoreductase | Pyrroloquinoline-quinone + Shikimate => PQQH2 + 3-Dehydroshikimate | EC 1.1.5.8, 1.1.99.25
481. rxn01743 | 4-Coumaroyl-CoA:shikimate O-(hydroxycinnamoyl)transferase | 4-Coumaroyl-CoA + Shikimate <=> CoA + 4-Coumaroylshikimate | EC 2.3.1.133
482. rxn01750 | CDPglucose 4,6-hydro-lyase | CDP-glucose => H2O + CDP-4-dehydro-6-deoxy-D-glucose | EC 4.2.1.45
483. rxn01765 | flavonoid,NADPH:oxygen oxidoreductase (3'-hydroxylating) | NADPH + O2 + H+ + Naringenin => H2O + NADP + Eriodictyol | EC 1.14.13.21, 1.14.13.88
484. rxn01767 | flavanone,2-oxoglutarate:oxygen oxidoreductase (3-hydroxylating) | O2 + 2-Oxoglutarate + Naringenin => CO2 + Succinate + Aromadendrin | EC 1.14.11.9
485. rxn01768 | flavanone,2-oxoglutarate:oxygen oxidoreductase (dehydrating) | O2 + 2-Oxoglutarate + Naringenin => H2O + CO2 + Succinate + H+ + Apigenin | EC 1.14.11.22
486. rxn01769 | flavanone lyase (decyclizing) | Isosalipurpol => Naringenin | EC 5.5.1.6
487. rxn01787 | (-)-limonene,NADPH:oxygen oxidoreductase (3-hydroxylating) | NADPH + O2 + H+ + Limonene => H2O + NADP + (-)-trans-Isopiperitenol | EC 1.14.13.47
488. rxn01788 | (-)-Limonene,NADPH:oxygen oxidoreductase (7-hydroxylating) | NADPH + O2 + H+ + Limonene => H2O + NADP + Perillyl alcohol | EC 1.14.13.49
489. rxn01790 | (R)-Pantoate:NADP+ 2-oxidoreductase | NADP + Pantoate <=> NADPH + H+ + 2-Dehydropantoate | EC 1.1.1.169; dG'0 3.9 +/- 0.0 kcal/mol (openTECR)
490. rxn01791 | (R)-Pantoate:beta-alanine ligase (AMP-forming) | ATP + beta-Alanine + Pantoate <=> PPi + AMP + H+ + PAN | EC 6.3.2.1; dG'0 -10.1 +/- 0.3 kcal/mol (eQuilibrator)
491. rxn01792 | Pantothenate amidohydrolase | H2O + PAN <=> beta-Alanine + Pantoate | EC 3.5.1.22; dG'0 1.6 +/- 0.2 kcal/mol (openTECR)
492. rxn01814 | Malonyl-CoA:cinnamoyl-CoA malonyltransferase (cyclizing) | 3 H+ + 3 Malonyl-CoA + Cinnamoyl-CoA => 4 CoA + 4 CO2 + Pinosylvin | EC 2.3.1.146
493. rxn01860 | (R)-Prunasin beta-D-glucohydrolase | H2O + (R)-Prunasin <=> D-Glucose + Mandelonitrile | EC 3.2.1.118; dG'0 -2.7 +/- 0.5 kcal/mol (eQuilibrator)
494. rxn01871 | acetyl-CoA:enzyme N6-(dihydrolipoyl)lysine S-acetyltransferase | Acetyl-CoA + Dihydrolipoamide <=> CoA + S-Acetyldihydrolipoamide | EC 2.3.1.12; dG'0 4.2 +/- 0.4 kcal/mol (eQuilibrator)
495. rxn01872 | succinyl-CoA:enzyme N6-(dihydrolipoyl)lysine S-succinyltransferase | Succinyl-CoA + Dihydrolipoamide <=> CoA + S-Succinyldihydrolipoamide | EC 2.3.1.61; dG'0 3.2 +/- 0.7 kcal/mol (eQuilibrator)
496. rxn01887 | coniferyl alcohol:NADP+ oxidoreductase | NADP + Coniferol <=> NADPH + H+ + Ferulaldehyde | EC 1.1.1.194, 1.1.1.195; dG'0 0.8 +/- 0.7 kcal/mol (openTECR)
497. rxn01917 | ATP:N-acetyl-L-glutamate 5-phosphotransferase | ATP + N-Acetyl-L-glutamate <=> ADP + n-acetylglutamyl-phosphate | EC 2.7.2.8; dG'0 7.6 +/- 0.8 kcal/mol (eQuilibrator)
498. rxn01935 | 4-Hydroxymandelonitrile hydroxybenzaldehyde-lyase | (S)-4-Hydroxymandelonitrile <=> HCN + p-Hydroxybenzaldehyde | EC 4.1.2.11
499. rxn01951 | ATP:N-acyl-D-mannosamine 6-phosphotransferase | ATP + N-Acetyl-D-mannosamine <=> ADP + H+ + N-Acetylmannosamine 6-phosphate | EC 2.7.1.60
500. rxn01961 | Xanthosine 5'-phosphate phosphohydrolase | H2O + XMP <=> Phosphate + Xanthosine | EC 3.1.3.5; dG'0 -3.4 +/- 0.6 kcal/mol (eQuilibrator)
501. rxn01964 | L-serine hydro-lyase [adding 1-C-(indol-3-yl)glycerol 3-phosphate; L-tryptophan and glyceraldehyde-3-phosphate-forming] | L-Serine + Indoleglycerol phosphate <=> H2O + L-Tryptophan + Glyceraldehyde3-phosphate | EC 4.2.1.20
502. rxn01974 | LL-2,6-Diaminoheptanedioate 2-epimerase | LL-2,6-Diaminopimelate <=> meso-2,6-Diaminopimelate | EC 5.1.1.7; dG'0 -0.4 +/- 0.0 kcal/mol (openTECR)
503. rxn01975 | beta-D-Glucose-6-phosphate:NADP+ 1-oxoreductase | NADP + beta-D-Glucose 6-phosphate <=> NADPH + H+ + 6-phospho-D-glucono-1-5-lactone | EC 1.1.1.49; dG'0 -1.0 +/- 1.1 kcal/mol (openTECR)
504. rxn01977 | alpha-D-Glucose 6-phosphate ketol-isomerase | D-glucose-6-phosphate <=> beta-D-Glucose 6-phosphate | EC 5.1.3.15, 5.3.1.9; dG'0 0.3 +/- 0.0 kcal/mol (openTECR)
505. rxn01991 | meso-2,6-diaminoheptanedioate:NADP+ oxidoreductase (deaminating) | H2O + NADP + meso-2,6-Diaminopimelate <=> NADPH + NH3 + H+ + L-2-Amino-6-oxopimelate | EC 1.4.1.16; dG'0 8.6 +/- 0.6 kcal/mol (eQuilibrator)
506. rxn01997 | dTDPglucose 4,6-hydro-lyase | dTDPglucose => H2O + dTDP-4-oxo-6-deoxy-D-glucose | EC 4.2.1.46; dG'0 -9.4 +/- 0.8 kcal/mol (eQuilibrator)
507. rxn02000 | dTDP-4-dehydro-6-deoxy-D-glucose 3,5-epimerase | dTDP-4-oxo-6-deoxy-D-glucose <=> dTDP-4-oxo-L-rhamnose | EC 5.1.3.13; dG'0 -3.0 +/- 0.5 kcal/mol (eQuilibrator)
508. rxn02006 | L-Glutamine:2,4,6/3,5-pentahydroxycyclohexanone aminotransferase | L-Glutamine + 2-Inosose <=> 2-Oxoglutaramate + scyllo-Inosamine | EC 2.6.1.50
509. rxn02033 | pseudotropine:NADP+ 3-oxidoreductase | NADP + Tropine <=> NADPH + H+ + Tropinone | EC 1.1.1.206; dG'0 2.1 +/- 0.4 kcal/mol (eQuilibrator)
510. rxn02051 | S-adenosyl-L-methionine:macrocin 3'''-O-methyltransferase | S-Adenosyl-L-methionine + Macrocin <=> S-Adenosyl-homocysteine + H+ + Tylosin | EC 2.1.1.101
511. rxn02052 | S-Adenosyl-L-methionine:demethylmacrocin 2'''-O-methyltransferase | S-Adenosyl-L-methionine + Demethylmacrocin <=> S-Adenosyl-homocysteine + H+ + Macrocin | EC 2.1.1.102
512. rxn02053 | R02861 | H+ + Niacin + 1-Methylpyrrolinium => CO2 + Nicotine
513. rxn02062 | presqualene-diphosphate diphosphate-lyase (reducing, squalene-forming) | NADPH + H+ + Presqualene diphosphate => NADP + PPi + Supraene | EC 1.3.1.96, 2.5.1.21
514. rxn02063 | squalene,NADPH:oxygen oxidoreductase (2,3-epoxidizing) | NADPH + O2 + H+ + Supraene => H2O + NADP + Squalene 2,3-oxide | EC 1.14.13.132, 1.14.99.7
515. rxn02064 | squalene hydro-lyase (tetrahymanol forming) | H2O + Supraene => Tetrahymanol | EC 4.2.1.123
516. rxn02067 | (S)-Tetrahydroberberine:oxigen oxidoreductase | 2 O2 + H+ + (S)-Canadine => 2 H2O2 + Berberine | EC 1.3.3.8
517. rxn02098 | S-Adenosyl-L-methionine:isoflavone 4-O'-methyltransferase | S-Adenosyl-L-methionine + Genistein <=> S-Adenosyl-homocysteine + H+ + Biochanin A | EC 2.1.1.212, 2.1.1.46
518. rxn02156 | formononetin,NADPH:oxygen oxidoreductase (3'-hydroxylating) | NADPH + O2 + H+ + Formononetin => H2O + NADP + Calycosin | EC 1.14.13.52
519. rxn02158 | (Gibberellin-20),2-oxoglutarate:oxygen oxidoreductase (3beta-hydroxylating) | O2 + 2-Oxoglutarate + Gibberellin 20 => CO2 + Succinate + Gibberellin 1 | EC  1.14.11.15, 1.14.11.15
520. rxn02159 | L-Histidinol:NAD+ oxidoreductase | NAD + L-Histidinol <=> NADH + 3 H+ + L-Histidinal | EC 1.1.1.23; dG'0 7.6 +/- 0.5 kcal/mol (eQuilibrator)
521. rxn02177 | Isochorismate pyruvate-hydrolase | H2O + Isochorismate => Pyruvate + 2,3-Dihydroxy-2,3-dihydrobenzoate | EC 3.3.2.1; dG'0 -10.5 +/- 0.7 kcal/mol (eQuilibrator)
522. rxn02212 | 2-Dehydro-3-deoxy-D-arabino-heptonate 7-phosphate phosphate-lyase (cyclyzing) | DAHP => Phosphate + 5-Dehydroquinate | EC 4.2.3.4
523. rxn02213 | 3-Dehydroquinate hydro-lyase | 5-Dehydroquinate <=> H2O + 3-Dehydroshikimate | EC 4.2.1.10; dG'0 -1.3 +/- 0.5 kcal/mol (openTECR)
524. rxn02226 | L-2-Aminoadipate-6-semialdehyde:NAD+ 6-oxidoreductase | H2O + NAD + Allysine => NADH + 2 H+ + L-2-Aminoadipate | EC 1.2.1.31
525. rxn02227 | L-2-Aminoadipate-6-semialdehyde:NADP+ 6-oxidoreductase | H2O + NADP + Allysine => NADPH + 2 H+ + L-2-Aminoadipate | EC 1.2.1.31
526. rxn02239 | flavonoid,NADPH:oxygen oxidoreductase (3'-hydroxylating) | NADPH + O2 + H+ + Aromadendrin => H2O + NADP + Taxifolin | EC 1.14.13.21, 1.14.13.88
527. rxn02241 | dihydroflavonol,2-oxoglutarate:oxygen oxidoreductase | O2 + 2-Oxoglutarate + Aromadendrin => H2O + CO2 + Succinate + H+ + Luteolin | EC 1.14.11.23
528. rxn02264 | Hydroxymethylbilane hydro-lyase(cyclizing) | Hydroxymethylbilane <=> H2O + UroporphyrinogenIII | EC 4.2.1.75
529. rxn02287 | S-adenosyl-L-methionine:uroporphyrin-III C-methyltransferase | 2 S-Adenosyl-L-methionine + UroporphyrinogenIII <=> 2 S-Adenosyl-homocysteine + H+ + Precorrin 2 | EC 2.1.1.107
530. rxn02288 | Uroporphyrinogen-III carboxy-lyase | 4 H+ + UroporphyrinogenIII => 4 CO2 + CoproporphyrinogenIII | EC 4.1.1.37
531. rxn02290 | (S)-2,3-Epoxysqualene mutase (cyclizing, lanosterol-forming) | Squalene 2,3-oxide => Lanosterol | EC 5.4.99.7
532. rxn02291 | (S)-2,3-Epoxysqualene mutase (cyclizing, cycloartenol-forming) | Squalene 2,3-oxide <=> Cycloartenol | EC 5.4.99.8
533. rxn02299 | UDPglucose:thiohydroximate S-beta-D-glucosyltransferase | UDP-glucose + Phenylthioacetohydroximate <=> UDP + Desulfoglucotropeolin | EC 2.4.1.195
534. rxn02300 | 3'-Phosphoadenylylsulfate:desulfoglucosinolate sulfotransferase | 3-phosphoadenylylsulfate + Desulfoglucotropeolin <=> Adenosine 3-5-bisphosphate + H+ + Glucotropeolin | EC 2.8.2.24
535. rxn02303 | Coproporphyrinogen:oxygen oxidoreductase(decarboxylating) | O2 + 2 H+ + CoproporphyrinogenIII => 2 H2O + 2 CO2 + ProtoporphyrinogenIX | EC 1.3.3.3
536. rxn02304 | protoporphyrinogen-IX:oxygen oxidoreductase | 3 O2 + 2 ProtoporphyrinogenIX <=> 6 H2O + 2 Protoporphyrin | EC 1.3.3.4
537. rxn02320 | 5-Amino-2-oxopentanoate:2-oxoglutarate aminotransferase | 2-Oxoglutarate + L-histidinol-phosphate <=> L-Glutamate + imidazole acetol-phosphate | EC 2.6.1.9; dG'0 -2.0 +/- 0.0 kcal/mol (openTECR)
538. rxn02322 | ATP:(R)-5-phosphomevalonate phosphotransferase | ATP + H+ + 5-phosphomevalonate <=> ADP + 5-diphosphomevalonate | EC 2.7.4.2; dG'0 -0.2 +/- 0.2 kcal/mol (openTECR)
539. rxn02336 | (-)-trans-isopiperitenol:NAD+ oxidoreductase | NAD + (-)-trans-Isopiperitenol <=> NADH + H+ + Isopiperitenone | EC 1.1.1.223; dG'0 2.2 +/- 0.4 kcal/mol (eQuilibrator)
540. rxn02337 | 2-trans,6-trans-farnesol:NADP+ 1-oxidoreductase | NADP + 2-trans,6-trans-Farnesol <=> NADPH + H+ + 2-trans,6-trans-Farnesal | EC 1.1.1.216; dG'0 6.9 +/- 0.3 kcal/mol (eQuilibrator)
541. rxn02338 | 2-trans,6-trans-Farnesol 2-cis-trans-isomerase | 2-trans,6-trans-Farnesol <=> 2-cis,6-trans-Farnesol | EC 5.2.1.9; dG'0 0.0 +/- 0.0 kcal/mol (eQuilibrator)
542. rxn02374 | R03314 | L-Glutamate5-semialdehyde <=> H2O + H+ + 1-Pyrroline-5-carboxylate
543. rxn02380 | beta-D-Glucose 6-phosphate ketol-isomerase | beta-D-Glucose 6-phosphate <=> D-fructose-6-phosphate | EC 5.3.1.9; dG'0 0.7 +/- 0.3 kcal/mol (openTECR)
544. rxn02392 | 4-hydroxyphenyllactate:NAD+ oxidoreductase | NADH + H+ + p-hydroxyphenylpyruvate => NAD + HPL | EC 1.1.1.222, 1.1.1.237; dG'0 -8.3 +/- 2.1 kcal/mol (dGPredictor)
545. rxn02396 | 4-hydroxyphenylpyruvate carboxy-lyase | H+ + p-hydroxyphenylpyruvate => CO2 + 4-Hydroxyphenylacetaldehyde | EC 4.1.1.80
546. rxn02414 | S-Adenosyl-L-methionine:3,4-dihydroxy-trans-cinnamate 3-O-methyltransferase | S-Adenosyl-L-methionine + Caffeate <=> S-Adenosyl-homocysteine + H+ + Ferulate | EC 2.1.1.68
547. rxn02426 | ATP:1-amino-1-deoxy-scyllo-inositol 4-phosphotransferase | ATP + scyllo-Inosamine <=> ADP + H+ + 1-Amino-1-deoxy-scyllo-inositol 4-phosphate | EC 2.7.1.65; dG'0 -0.4 +/- 0.4 kcal/mol (eQuilibrator)
548. rxn02465 | N-acetyl-L-glutamate-5-semialdehyde:NADP+ 5-oxidoreductase (phosphrylating) | NADP + Phosphate + 2-Acetamido-5-oxopentanoate <=> NADPH + H+ + n-acetylglutamyl-phosphate | EC 1.2.1.38; dG'0 2.7 +/- 0.4 kcal/mol (eQuilibrator)
549. rxn02473 | D-erythro-1-(Imidazol-4-yl)glycerol 3-phosphate hydro-lyase | D-erythro-imidazol-glycerol-phosphate => H2O + imidazole acetol-phosphate | EC 4.2.1.19
550. rxn02476 | Phosphoenolpyruvate:3-phosphoshikimate 5-O-(1-carboxyvinyl)-transferase | Phosphoenolpyruvate + 3-phosphoshikimate <=> Phosphate + 5-O--1-Carboxyvinyl-3-phosphoshikimate | EC 2.5.1.19; dG'0 -3.2 +/- 0.6 kcal/mol (eQuilibrator)
551. rxn02488 | L-Arginine:1-amino-1-deoxy-scyllo-inositol-4-phosphate amindinotransferase | L-Arginine + 1-Amino-1-deoxy-scyllo-inositol 4-phosphate <=> Ornithine + N-Amidino-scyllo-inosamine 4-phosphate | EC 2.1.4.2
552. rxn02497 | Geranoyl-CoA:carbon-dioxide ligase (ADP-forming) | ATP + H2CO3 + Geranoyl-CoA <=> ADP + Phosphate + H+ + Isohexenyl-glutaconyl-CoA | EC 6.4.1.5; dG'0 -3.0 +/- 0.4 kcal/mol (eQuilibrator)
553. rxn02499 | 1-Guanidino-1-deoxy-scyllo-inositol-4-phosphate 4-phosphohydrolase | H2O + N-Amidino-scyllo-inosamine 4-phosphate => Phosphate + 1-Guanidino-1-deoxy-scyllo-inositol | EC 3.1.3.40; dG'0 -5.9 +/- 0.4 kcal/mol (eQuilibrator)
554. rxn02502 | 1D-1-Guanidino-3-amino-1,3-dideoxy-scyllo-inositol:pyruvate aminotransferase | Pyruvate + 1D-1-Guanidino-3-amino-1,3-dideoxy-scyllo-inositol <=> L-Alanine + 1D-1-Guanidino-1-deoxy-3-dehydro-scyllo-inositol | EC 2.6.1.56; dG'0 -5.4 +/- 0.6 kcal/mol (eQuilibrator)
555. rxn02507 | 1-(2-Carboxyphenylamino)-1-deoxy-D-ribulose-5-phosphate carboxy-lyase(cyclizing) | H+ + 1-(2-carboxyphenylamino)-1-deoxyribulose 5-phosphate => H2O + CO2 + Indoleglycerol phosphate | EC 4.1.1.48
556. rxn02508 | N-(5-Phospho-beta-D-ribosyl)anthranilate ketol-isomerase | N-5-phosphoribosyl-anthranilate <=> 1-(2-carboxyphenylamino)-1-deoxyribulose 5-phosphate | EC 5.3.1.24; dG'0 -1.6 +/- 0.3 kcal/mol (eQuilibrator)
557. rxn02509 | 2-methyl-3-phytyl-1,4-naphthoquinone:oxidized-dithiothreitol oxidoreductase | H2O + Oxidized dithiothreitol + Vitamin K1 <=> Dithiothreitol + Vitamin K1 oxide | EC 1.1.4.1
558. rxn02536 | loganin:oxygen oxidoreductase (ring cleaving) | NADPH + O2 + H+ + Loganin => 2 H2O + NADP + Secologanin | EC 1.3.3.9
559. rxn02537 | 7-deoxyloganin,NADPH:oxygen oxidoreductase (7a-hydroxylating) | NADPH + O2 + H+ + Deoxyloganin => H2O + NADP + Loganin | EC 1.14.13.74
560. rxn02554 | R07440 | NADPH + O2 + H+ + Ferulate => H2O + NADP + 5-Hydroxyferulate | EC 1.14.13.-
561. rxn02557 | geraniol:NADP+ oxidoreductase | NADP + Geraniol <=> NADPH + H+ + Geranial | EC 1.1.1.183; dG'0 6.9 +/- 0.3 kcal/mol (eQuilibrator)
562. rxn02564 | flavanone,2-oxoglutarate:oxygen oxidoreductase (dehydrating) | O2 + 2-Oxoglutarate + Eriodictyol => H2O + CO2 + Succinate + H+ + Luteolin | EC 1.14.11.22, 1.14.20.5
563. rxn02565 | morphine:NAD+ 6-oxidoreductase | NAD + Morphine <=> NADH + H+ + Morphinone | EC 1.1.1.218
564. rxn02566 | morphine:NAD(P)+ 6-oxidoreductase | NADP + Morphine <=> NADPH + H+ + Morphinone | EC 1.1.1.218
565. rxn02601 | flavanone,NADPH:oxygen oxidoreductase | NADPH + O2 + H+ + Taxifolin => H2O + NADP + Ampelopsin | EC 1.14.13.88
566. rxn02602 | flavanone,2-oxoglutarate:oxygen oxidoreductase (3-hydroxylating) | O2 + 2-Oxoglutarate + Eriodictyol => CO2 + Succinate + Taxifolin | EC 1.14.11.9
567. rxn02627 | Oripavine,2-oxoglutarate:oxygen oxidoreductase (6-O-demethylating) | Morphinone <=> Oripavine | EC 1.14.11.31
568. rxn02634 | UDPglucose:trans-2-hydroxycinnamate O-beta-D-glucosyltransferase | UDP-glucose + trans-2-Hydroxycinnamate => UDP + H+ + beta-D-Glucosyl-2-coumarate | EC 2.4.1.114; dG'0 -18.4 +/- 0.5 kcal/mol (eQuilibrator)
569. rxn02642 | (S)-Tetrahydrocolumbamine:oxigen oxidoreductase | 2 O2 + H+ + Isocorypalmine => 2 H2O2 + Columbamine | EC 1.3.3.8
570. rxn02654 | (6S)-6-Hydroxyhyoscyamine,2-oxoglutarate oxidoreductase (epoxide-forming) | O2 + 2-Oxoglutarate + (6S)-Hydroxyhyoscyamine => H2O + CO2 + Succinate + H+ + Scopolamine | EC 1.14.11.14, 1.14.20.13
571. rxn02655 | 3-alpha(S)-Strictosidine tryptamine-lyase | Tryptamine + Secologanin => H2O + Strictosidine | EC 4.3.3.2
572. rxn02677 | Cycloeucalenol lyase (cyclopropane-decyclizing) | Cycloeucalenol <=> Obtusifoliol | EC 5.5.1.9
573. rxn02702 | L-Hyoscyamine,2-oxoglytarate:oxygen oxidoreductase ((6S)-hydroxylating) | O2 + 2-Oxoglutarate + Daturine => CO2 + Succinate + (6S)-Hydroxyhyoscyamine | EC 1.14.11.11
574. rxn02704 | Strictosidine beta-D-glucohydrolase | H2O + Strictosidine => D-Glucose + Strictosidine aglycone | EC 3.2.1.105; dG'0 -3.2 +/- 0.4 kcal/mol (eQuilibrator)
575. rxn02710 | (S)-Reticuline:oxygen oxidoreductase (methylene-bridge-forming) | O2 + (+)-Reticuline => H2O2 + H+ + (S)-Scoulerine | EC 1.21.3.3
576. rxn02711 | S-Adenosyl-L-methionine:3'-hydroxy-N-methyl-(S)-coclaurine 4'-O-methyltransferase | S-Adenosyl-L-methionine + (S)-3'-Hydroxy-N-methylcoclaurine <=> S-Adenosyl-homocysteine + H+ + (+)-Reticuline | EC 2.1.1.116
577. rxn02712 | (S)-scoulerine, NADPH:oxygen oxidoreductase (methylenedioxy-bridge-forming) | NADPH + O2 + H+ + (S)-Scoulerine => 2 H2O + NADP + (S)-Cheilanthifoline | EC 1.14.21.2
578. rxn02713 | S-Adenosyl-L-methionine:(S)-scoclaurine 9-O-methyltransferase | S-Adenosyl-L-methionine + (S)-Scoulerine <=> S-Adenosyl-homocysteine + H+ + Isocorypalmine | EC 2.1.1.117
579. rxn02716 | Chlorophyllide-a:NADP+ 7,8-oxidoreductase | NADP + Chlorophyllide <=> NADPH + H+ + Protochlorophyllide | EC 1.3.1.33
580. rxn02733 | Magnesium-protoporphyrin IX chelatase | H2O + ATP + Mg + Protoporphyrin <=> ADP + Phosphate + 3 H+ + Mg-protoporphyrin IX | EC 6.6.1.1
581. rxn02758 | Sinapyl alcohol:NADP+ oxidoreductase | NADPH + H+ + Sinapaldehyde <=> NADP + Sinapyl alcohol | EC 1.1.1.195; dG'0 -6.9 +/- 0.3 kcal/mol (eQuilibrator)
582. rxn02772 | Perillyl-alcohol:NAD+ oxidoreductase | NAD + Perillyl alcohol <=> NADH + H+ + Perillaldehyde | EC 1.1.1.144; dG'0 6.9 +/- 0.3 kcal/mol (eQuilibrator)
583. rxn02774 | S-Adenosyl-L-methionine:uroporphyrin-III C-methyltransferase | NAD + Precorrin 2 <=> NADH + 2 H+ + Sirohydrochlorin | EC 1.3.1.76
584. rxn02814 | 4-coumaryl alcohol:NADP+ oxidoreductase | NADPH + H+ + p-Coumaraldehyde <=> NADP + p-Coumaryl alcohol | EC 1.1.1.195; dG'0 -6.9 +/- 0.3 kcal/mol (eQuilibrator)
585. rxn02828 | primary-amine oxidase | O2 + N-Methylputrescine => NH3 + H2O2 + 1-Methylpyrrolinium | EC 1.4.3.21
586. rxn02831 | O-Succinylbenzoate:CoA ligase (AMP-forming) | ATP + CoA + Succinylbenzoate <=> PPi + AMP + Succinylbenzoyl-CoA | EC 6.2.1.26; dG'0 -3.2 +/- 1.6 kcal/mol (dGPredictor)
587. rxn02832 | (1R,6R)-6-hydroxy-2-succinylcyclohexa-2,4-diene-1-carboxylate hydrolyase (2-succinylbenzoate-forming) | SHCHC => H2O + Succinylbenzoate | EC 4.2.1.113
588. rxn02834 | Phosphoribosyl-ATP pyrophosphohydrolase | H2O + Phosphoribosyl-ATP => PPi + 2 H+ + Phosphoribosyl-AMP | EC 3.6.1.31; dG'0 -10.1 +/- 1.9 kcal/mol (dGPredictor)
589. rxn02835 | 1-(5-phospho-D-ribosyl)-AMP 1,6-hydrolase | H2O + Phosphoribosyl-AMP <=> phosphoribosylformiminoaicar-phosphate | EC 3.5.4.19
590. rxn02851 | anhydrotetracycline,NADPH:oxygen oxidoreductase (6-hydroxylating) | NADPH + O2 + H+ + Anhydrotetracycline => H2O + NADP + 12-Dehydrotetracycline | EC 1.14.13.38
591. rxn02858 | 3,4-Dihydroxyphenylacetaldehyde hydro-lyase (adding dopamine) | Dopamine + Protocatechuatealdehyde => H2O + (S)-Norlaudanosoline | EC 4.2.1.78
592. rxn02895 | 5-Phospho-D-ribosylamine:glycine ligase (ADP-forming) | ATP + Glycine + 5-Phosphoribosylamine <=> ADP + Phosphate + H+ + GAR | EC 6.3.4.13; dG'0 -3.8 +/- 0.6 kcal/mol (eQuilibrator)
593. rxn02896 | R04147 | Isopenicillin N <=> Penicillin N | EC 5.1.1.17; dG'0 0.0 +/- 0.0 kcal/mol (eQuilibrator)
594. rxn02928 | 2,3,4,5-Tetrahydrodipicolinate:NAD+ oxidoreductase | NAD + tetrahydrodipicolinate <=> NADH + H+ + Dihydrodipicolinate | EC 1.3.1.26
595. rxn02929 | 2,3,4,5-Tetrahydrodipicolinate:NADP+ oxidoreductase | NADP + tetrahydrodipicolinate <=> NADPH + H+ + Dihydrodipicolinate | EC 1.3.1.26
596. rxn02937 | 2-(Formamido)-N1-(5-phosphoribosyl)acetamidine cyclo-ligase (ADP-forming) | ADP + Phosphate + H+ + AIR => ATP + 5'-Phosphoribosylformylglycinamidine | EC 6.3.3.1
597. rxn02943 | CTP:N-glycoloylneuraminate cytidylyltransferase | CTP + NeuNGc => PPi + CMP-NeuNGc | EC 2.7.7.43
598. rxn02945 | prephytoene diphosphate:geranylgeranyl-diphosphate geranylgeranyltransferase | Prephytoene diphosphate <=> PPi + 15-cis-Phytoene | EC 2.5.1.32
599. rxn02947 | dTDP-L-dihydrostreptose:streptidine-6-phosphate dihydrostreptosyltransferase | Streptidine 6-phosphate + dTDP-L-dihydrostreptose <=> H+ + dTDP + O-1,4-alpha-L-Dihydrostreptosyl-streptidine 6-phosphate | EC 2.4.2.27
600. rxn02959 | S-adenosyl-L-methionine:magnesium-protoporphyrin-IX O-methyltransferase | S-Adenosyl-L-methionine + Mg-protoporphyrin IX <=> S-Adenosyl-homocysteine + Mg-Protoporphyrin IX 13-monomethyl ester | EC 2.1.1.11
601. rxn02968 | R04257 | Resveratrol => Piceatannol | EC 1.14.-.-
602. rxn02975 | CDP-3,6-dideoxy-D-glucose 2-epimerase | CDPparatose <=> CDPtyvelose | EC 5.1.3.10; dG'0 -0.2 +/- 0.0 kcal/mol (openTECR)
603. rxn02979 | leucocyanidin,2-oxoglutarate:oxygen oxidoreductase | O2 + 2-Oxoglutarate + cis-3,4-Leucopelargonidin => 2 H2O + CO2 + Succinate + Pelargonidin | EC 1.14.11.-, 1.14.11.19
604. rxn02991 | UDPglucose:(S)-4-hydroxymandelonitrile beta-D-glucosyltransferase | UDP-glucose + (S)-4-Hydroxymandelonitrile <=> UDP + H+ + Dhurrin | EC 2.4.1.85; dG'0 -2.0 +/- 0.6 kcal/mol (eQuilibrator)
605. rxn02993 | 4-(2-Aminoethyl)-1,2-benzenediol:oxygen oxidoreductase(deaminating)(flavin-containing) | H2O + O2 + Dopamine => NH3 + H2O2 + Protocatechuatealdehyde | EC 1.4.3.21, 1.4.3.4, 1.4.3.6, 1.4.9.2, 1.4.99.4
606. rxn02997 | 4-Hydroxyphenylacetaldehyde hydro-lyase (adding dopamine) | Dopamine + 4-Hydroxyphenylacetaldehyde => H2O + (S)-Norcoclaurine | EC 4.2.1.78
607. rxn03004 | 10-Formyltetrahydrofolate:5'-phosphoribosylglycinamide formyltransferase | 10-Formyltetrahydrofolate + GAR <=> H+ + Tetrahydrofolate + N-Formyl-GAR | EC 2.1.2.2
608. rxn03012 | R04336 | L-2-Amino-6-oxopimelate => H2O + H+ + tetrahydrodipicolinate | EC 3.5.99.-
609. rxn03030 | Acetyl-CoA:L-2,3,4,5-tetrahydrodipicolinate N2-acetyltransferase | H2O + Acetyl-CoA + tetrahydrodipicolinate <=> CoA + L-2-Acetamido-6-oxopimelate | EC 2.3.1.89
610. rxn03051 | (S)-tetrahydrocolumbamine, NADPH:oxygen oxidoreductase (methylenedioxy-bridge-forming) | NADPH + O2 + H+ + Isocorypalmine => 2 H2O + NADP + (S)-Canadine | EC 1.14.21.5
611. rxn03052 | 5-Methyltetrahydropteroyltri-L-glutamate:L-homocysteine S-methyltransferase | Homocysteine + 5-Methyltetrahydropteroyltri-L-glutamate => L-Methionine + Tetrahydropteroyltri-L-glutamate | EC 2.1.1.14
612. rxn03064 | phosphoenolpyruvate:N-acetyl-D-mannosamine-6-phosphate C-(1-carboxyvinyl)transferase (phosphate-hydrolysing, 2-carboxy-2-oxoethyl-forming) | H2O + Phosphoenolpyruvate + N-Acetylmannosamine 6-phosphate => Phosphate + N-Acetylneuraminate 9-phosphate | EC 2.5.1.56, 2.5.1.57
613. rxn03082 | N-hydroxy-L-tyrosine,NADPH:oxygen oxidoreductase (N-hydroxylating) | NADPH + O2 + H+ + N-Hydroxy-L-tyrosine => H2O + NADP + N,N-Dihydroxy-L-tyrosine | EC 1.14.13.41
614. rxn03084 | 5'-Phosphoribosylformylglycinamide:L-glutamine amido-ligase (ADP-forming) | H2O + ATP + L-Glutamine + N-Formyl-GAR => ADP + Phosphate + L-Glutamate + H+ + 5'-Phosphoribosylformylglycinamidine | EC 6.3.5.3
615. rxn03086 | R04467 | 2-Oxoglutarate + N-acetyl-LL-2,6-diaminopimelate <=> L-Glutamate + L-2-Acetamido-6-oxopimelate | EC 2.6.1.-; dG'0 -2.0 +/- 0.5 kcal/mol (eQuilibrator)
616. rxn03135 | R04558 | L-Glutamine + phosphoribulosylformimino-AICAR-phosphate => L-Glutamate + D-erythro-imidazol-glycerol-phosphate + AICAR | EC 2.4.2.-, 4.1.3.-, 4.3.2.10
617. rxn03136 | 1-(5'-Phosphoribosyl)-5-amino-4-(N-succinocarboxamide)-imidazole AMP-lyase | SAICAR <=> Fumarate + AICAR | EC 4.3.2.2; dG'0 3.7 +/- 0.0 kcal/mol (openTECR)
618. rxn03137 | 10-Formyltetrahydrofolate:5'-phosphoribosyl-5-amino-4-imidazolecarboxamide formyltransferase | 10-Formyltetrahydrofolate + AICAR <=> Tetrahydrofolate + FAICAR | EC 2.1.2.3; dG'0 2.2 +/- 0.0 kcal/mol (openTECR)
619. rxn03147 | 1-(5-Phosphoribosyl)-5-amino-4-carboxyimidazole:L-aspartate ligase (ADP-forming) | ATP + L-Aspartate + 5'-Phosphoribosyl-4-carboxy-5-aminoimidazole => ADP + Phosphate + 2 H+ + SAICAR | EC 6.3.2.6
620. rxn03175 | N-(5'-Phospho-D-ribosylformimino)-5-amino-1- (5''-phospho-D-ribosyl)-4-imidazolecarboxamide ketol-isomerase | phosphoribosylformiminoaicar-phosphate <=> phosphoribulosylformimino-AICAR-phosphate | EC 5.3.1.16; dG'0 -1.6 +/- 0.3 kcal/mol (eQuilibrator)
621. rxn03203 | R04686 | beta-D-Glucosyl-2-coumarate <=> beta-D-Glucosyl-2-coumarinate | EC 5.2.1.-; dG'0 0.0 +/- 0.0 kcal/mol (eQuilibrator)
622. rxn03206 | (S)-cheilanthifoline, NADPH:oxygen oxidoreductase (methylenedioxy-bridge-forming) | NADPH + O2 + H+ + (S)-Cheilanthifoline => 2 H2O + NADP + Stylopine | EC 1.14.21.1
623. rxn03207 | R04691 | S-Adenosyl-L-methionine + Stylopine <=> S-Adenosyl-homocysteine + (S)-cis-N-methylstylopine | EC 2.1.1.122
624. rxn03208 | S-adenosyl-L-methionine:(S)-coclaurine-N-methyltransferase | S-Adenosyl-L-methionine + (S)-Coclaurine <=> S-Adenosyl-homocysteine + H+ + (S)-N-Methylcoclaurine | EC 2.1.1.115, 2.1.1.140
625. rxn03211 | (R)-reticuline:NADP+ oxidoreductase | NADPH + H+ + 1,2-Dehydroreticuline => NADP + (R)-Reticuline | EC 1.5.1.27
626. rxn03212 | (R)-reticuline, NADPH:oxygen oxidoreductase (C-C phenol-coupling) | NADPH + O2 + H+ + (R)-Reticuline => 2 H2O + NADP + Salutaridine | EC 1.14.21.4
627. rxn03214 | protopine,NADPH:oxygen oxidoreductase (6-hydroxylating) | NADPH + O2 + H+ + Protopine => H2O + NADP + 6-Hydroxyprotopine | EC 1.14.13.55